Reaction: 4a-Hydroxytetrahydrobiopterin (MNXM1093208) [side 1] = 4a-Hydroxytetrahydrobiopterin (MNXM1093208) [side 2]
Mass and charge balanced. Transport between compartments.
Compounds:
- 4a-Hydroxytetrahydrobiopterin (MNXM1093208; biggM:hthbp)

The same reaction in each source database:
- BiGG: 4a-Hydroxytetrahydrobiopterin [mitochondrion] = 4a-Hydroxytetrahydrobiopterin [cytosol]

Names: 4a-hydroxytetrahydrobiopterin transport from cytosol to the mitochondria

Source identifiers: BiGG HTHBPt_m
MetaNetX MNXR158940
